AgaR regulon
Streptococcus sanguinis SK36, RegPrecise 3

Biological process: N-acetylgalactosamine utilization
Effector: N-acetylgalactosamine
Regulator family: GntR/Others
Regulator locus tag: SSA_0052
Regulog: AgaR - Streptococcaceae
Regulator type: Transcription factor
Regulation mode: repressor
Size: 6 genes in 2 operons
Method: comparative genomics reconstruction; positions are relative to the first gene's start codon

Regulated operons:
Operon agaR
  Site: AATATTAATATAATAAATTT at -98 (score 5.5)
  agaR (SSA_0052): N-acetylgalactosamine utilization transcriptional regulator AgaR, GntR family
Operon bgaC-gadV-gadW-gadE-gadF
  Site: AAATTTATTATATTAATATT at -61 (score 5.5)
  bgaC (SSA_0053): Beta-galactosidase (EC 3.2.1.23)
  gadV (SSA_0054): Predicted galactosamine disaccharide-specific PTS system, IIB component (EC 2.7.1.69)
  gadW (SSA_0055): Predicted galactosamine disaccharide-specific PTS system, IIC component (EC 2.7.1.69)
  gadE (SSA_0056): Predicted galactosamine disaccharide-specific PTS system, IID component (EC 2.7.1.69)
  gadF (SSA_0057): Predicted galactosamine disaccharide-specific PTS system, IIA component (EC 2.7.1.69)
